Pathway: glyoxylate cycle
Organism: Mycobacterium sp. (strain MCS)

Class: Carbohydrate metabolism

Sub-pathway: (S)-malate from isocitrate
Step 2 of 2: Malate synthase G, gene glcB (Mmcs_2817), UniProt Q1B860, EC 2.3.3.9
  glyoxylate + acetyl-CoA + H2O = (S)-malate + CoA + H(+) [RHEA:18181]
  Cofactors: Mg(2+)
  Location: Cytoplasm
  Evidence for the pathway: by sequence model
